Illustration of differences in the expression of genes for early steps of sphingolipid metabolism using a KEGG-based microarray analysis tool (GenMapp v2.1) that has been modified to display this pathway more completely (www.sphingomap.org)
Sphingolipidomics: a valuable tool for understanding the roles of sphingolipids in biology and disease. Alfred H. Merrill, et al. J Lipid Res. 2009 Apr;50(Suppl):S97-S102. PMC2674747, F1

Illustration of differences in the expression of genes for early steps of sphingolipid metabolism using a KEGG-based microarray analysis tool (GenMapp v2.1) that has been modified to display this pathway more completely (www.sphingomap.org). The sphingolipid metabolites and genes (with the gene abbreviations shown in boxes, or enzyme names where gene names are ambiguous) are given for the condensation of serine and palmitoyl-CoA to form 3-ketosphinganine (3-ketoSa) by serine palmitoyltransferase, which is reduced to sphinganine (Sa), acylated to dihydroceramides, DHCer, by (DH)Cer synthases, and incorporated into more complex DH-sphingolipids (the 1-phosphate, DHCerP, sphingomyelins, DHSM, glucosylceramides, DHGlcCer, galactosylceramides, DHGalCer, lactosylceramides, DHLacCer, and sulfatides, or desaturated to Cer followed by headgroup addition. Also included are a number of the catabolic genes, e.g., sphingomyelinases, SMases, ceramidases, ASAH, sphingosine kinases, for the formation of sphinganine 1-phosphate (Sa1P) and sphingosine 1-phosphate (So1P), and phosphatases for the reverse reaction and the lyase that cleaves sphingoid base 1-phosphates to ethanolamine phosphate (EP), hexadecanal (C16:0al) and hexadecenal (C16:1al). For the purpose of illustration, the coloration is for the log2-fold difference in expression of these genes from a published microarray study () invasive lobular carcinoma cells versus normal lobular cells.

Candidate Homo sapiens genes, from OCR of the figure and alias matching: SPHK1, SGPP2, SPHK2, ASAH2, ASAH1, CERS5, CERS4, CERS2, CERS3, CERS1, GAL3ST1, CERK, B4GALT6
